A drug

[Properties]
* Formula: C21H28N2O
* Exact mass: 324.2202
* Mol weight: 324.46

[Efficacy]
* Analgesic

[Targets]
* OPRM1

[Pathways of the targets]
* Neuroactive ligand-receptor interaction (hsa04080)
* Morphine addiction (hsa05032)

[Class]
* Neuropsychiatric agent
* DG01564  Opioid receptor agonist
* DG01563  mu-Opioid receptor agonist
* Analgesic
* DG01984  Opioid analgesics

This drug is Diampromide (INN).
KEGG drug D12694

[Classification]
* Drug groups > Neuropsychiatric agent > DG01564  Opioid receptor agonist > DG01563  mu-Opioid receptor agonist
* Drug groups > Analgesic > DG01984  Opioid analgesics
* Target-based classification of drugs > G Protein-coupled receptors > Rhodopsin family > Opioid > OPRM1
* Narcotics and psychotropics in Japan [br08308.html] > Narcotics by Control Act Article 2 Table 1 (76 substances)

[Cross-references]
* CAS: 552-25-0
* PubChem: 497621107
